Pathway figure: MAIT conundrum – how human MAIT cells distinguish bacterial colonization from infection in mucosal barrier tissues
Paper: The MAIT conundrum – how human MAIT cells distinguish bacterial colonization from infection in mucosal barrier tissues. Julia D Berkson, et al. Immunol Lett. ;192:7-11. PMC5685889, Figure 1
Automatic matches of the figure's words to Homo sapiens gene names (unchecked): MR1, TNF, TRA, IFNG, IL12A, IL18, IL12B, TRB, TRG, TRD, IL15

Caption: A functional riboflavin synthesis pathway is found in commensal and pathogenic species, which can lead to MR1-dependent presentation of metabolites to MAIT cells. (A) A TCR signal alone is not sufficient to elicit robust effector function, thus commensal-derived antigen in the absence of additional inflammatory cues is not sufficient to elicit MAIT cell effector function (B) Proinflammatory cytokines including IL-12/15/18 are elicited following infection and synergize with the TCR signal to elicit robust effector function.
